EGF-ERBB2-RAS-ERK signaling pathway
KEGG network element N00021, Homo sapiens
Type: Reference

Definition:
EGF -> (ERBB2+EGFR) -> GRB2 -> SOS -> RAS -> RAF -> MEK -> ERK

Steps:
Step 1: EGF activates (ERBB2+EGFR).
Step 2: (ERBB2+EGFR) activates GRB2.
Step 3: GRB2 activates SOS (SOS1, SOS2).
Step 4: SOS activates RAS (HRAS, KRAS, NRAS).
Step 5: RAS activates RAF (ARAF, BRAF, RAF1).
Step 6: RAF activates MEK (MAP2K1, MAP2K2).
Step 7: MEK activates ERK (MAPK1, MAPK3).

Genes:
* EGF; epidermal growth factor (GeneID 1950)
* ERBB2; erb-b2 receptor tyrosine kinase 2 (GeneID 2064)
* EGFR; epidermal growth factor receptor (GeneID 1956)
* GRB2; growth factor receptor bound protein 2 (GeneID 2885)
* SOS1; SOS Ras/Rac guanine nucleotide exchange factor 1 (GeneID 6654)
* SOS2; SOS Ras/Rho guanine nucleotide exchange factor 2 (GeneID 6655)
* HRAS; HRas proto-oncogene, GTPase (GeneID 3265)
* KRAS; KRAS proto-oncogene, GTPase (GeneID 3845)
* NRAS; NRAS proto-oncogene, GTPase (GeneID 4893)
* ARAF; A-Raf proto-oncogene, serine/threonine kinase (GeneID 369)
* BRAF; B-Raf proto-oncogene, serine/threonine kinase (GeneID 673)
* RAF1; Raf-1 proto-oncogene, serine/threonine kinase (GeneID 5894)
* MAP2K1; mitogen-activated protein kinase kinase 1 (GeneID 5604)
* MAP2K2; mitogen-activated protein kinase kinase 2 (GeneID 5605)
* MAPK1; mitogen-activated protein kinase 1 (GeneID 5594)
* MAPK3; mitogen-activated protein kinase 3 (GeneID 5595)

Network maps:
* Gastric cancer (nt06261)
* Bladder cancer (nt06265)
* Breast cancer (nt06270)
* ERK signaling (cancer) (nt06210)

Pathways:
* ErbB signaling pathway (hsa04012)

References:
* Molina JR and Adjei AA. The Ras/Raf/MAPK pathway. J Thorac Oncol 1:7-9 (2006) doi:10.1016/S1556-0864(15)31506-9
